Organism: Oryctolagus cuniculus
Source: PhosphoSitePlus regulatory sites

Modified sites with a known effect (4):
- K52 acetylation: VMVGMGQkDSYVGDE | domain Actin | function: activity, inhibited | note: CAP/actin inhibitory potency | PMID 30962575
- K70 acetylation: KRGILTLkYPIEHGI | domain Actin | function: activity, inhibited | note: CAP/actin inhibitory potency | PMID 30962575
- K217 acetylation: IVRDIKEkLCYVALD | domain Actin | function: activity, inhibited | note: CAP/actin inhibitory potency | PMID 30962575
- K317 acetylation: GIADRMQkEITALAP | domain Actin | function: activity, inhibited | note: CAP/actin inhibitory potency | PMID 30962575

Protein: ACTA1 (actin alpha 1, skeletal muscle)
Protein type: Cell development/differentiation; Contractile; Cytoskeletal; Motility/polarity/chemotaxis
UniProt: P68135
